Possible Homo sapiens genes, matched automatically to the figure's text: NOTCH1, NOTCH3, ADAM17, NOTCH2, NOTCH4, FURIN, CSHL1

Caption: To identify genes whose transcription is affected by γ-secretase activity, two starkly contrasting conditions were analyzed by cDNA microarray: genetically engineered enhanced γ-secretase (left panel) and pharmacologically inhibited γ-secretase (right panel) in CHO cell lines. For a schematic depiction of the strategy, the Notch-1 receptor signaling pathway is used as an example. After processing by the Furin protease and when activated by binding to its ligands Notch-1 is cleaved at the S2 position by the TACE protease, generating a substrate for γ-secretase (1, 7). Under enhanced (left panel) or inhibited (right panel) γ-secretase activity, the cleavage of the substrate controls the release of the Notch intracellular domain (NICD) (2, 8). With enhanced γ-secretase, increased numbers of NICDs enter the nucleus and interact with CSL (3), leading to the transcription of target genes like Hes1 and Hey (4). The Hes1 transcription repressor inhibits transcription of target genes like NC3C1 (5), with the final consequence being reduced production of NC3C1 mRNA (6). Thus, enhancing γ-secretase leads simultaneously to gene-dependent increase (in the case of Hes/Hey) or decrease (in the case of NC3C1) of mRNA copy numbers. With inhibited γ-secretase, reduced numbers of NICDs (9) lead to the transcription of less Hes1/Hey (10), to reduced inhibition of target genes like NC3C1 (11) and consequently to increased production of NC3C1 mRNA (12). Inhibiting γ-secretase thus leads to gene-dependent decrease (in the case of Hes/Hey genes) or increase (in the case of NC3C1) of mRNA copy numbers. Following mouse cDNA microarray analysis of both transcriptomes, top scoring candidates were evaluated and validated by real time PCR and further analyzed for changes of transcript levels between healthy and AD human brain cortices.
Paper: Gene Expression Profiling in Cells with Enhanced γ-Secretase Activity. Alexandra I. Magold, et al. PLoS One. 2009;4(9):e6952. PMC2739295, F1
Pathway figure: Gene Expression Profiling in Cells with Enhanced Gamma-Secretase Activity
